MNXR172602: reaction in the MetaNetX namespace

Reaction: benzoyl-CoA + tryptamine = H(+) + CoA + N-Benzoyltryptamine
Mass and charge balanced.
Compounds:
- benzoyl-CoA (MNXM1363941; chebi:57369), C28H36N7O17P3S, charge -4, SMILES CC(C)(COP(=O)([O-])OP(=O)([O-])OC[C@H]1O[C@@H](N2C=NC3=C2N=CN=C3N)[C@H](O)[C@@H]1OP(=O)([O-])[O-])[C@@H](O)C(=O)NCCC(=O)NCCSC(=O)C1=CC=CC=C1
- tryptamine (MNXM806; chebi:57887), C10H13N2, charge 1, SMILES [NH3+]CCC1=CNC2=CC=CC=C12
- H(+) (MNXM1; mnx:PROTON), H, charge 1, SMILES [H+]
- CoA (MNXM727276; chebi:57287), C21H32N7O16P3S, charge -4, SMILES CC(C)(COP(=O)([O-])OP(=O)([O-])OC[C@H]1O[C@@H](N2C=NC3=C2N=CN=C3N)[C@H](O)[C@@H]1OP(=O)([O-])[O-])[C@@H](O)C(=O)NCCC(=O)NCCS
- N-Benzoyltryptamine (MNXM819730; sabiorkM:30648), C17H16N2O, charge 0, SMILES OC(=NCCC1=CNC2=CC=CC=C12)C1=CC=CC=C1
EC numbers: 2.3.1

The same reaction in each source database:
- SABIO-RK 14778: Benzoyl-CoA + Tryptamine = Coenzyme A + N-Benzoyltryptamine
